L-rhamnose degradation I

Organism: Escherichia coli K-12 MG1655
Source: EcoCyc 27.1

Identifier: RHAMCAT-PWY
Synonyms: rhamnose catabolism; rhamnose degradation
Pathway class: L-rhamnose Degradation
Part of: superpathway of fucose and rhamnose degradation
Linked pathways: α-L-rhamnopyranose -> H+ [out] + L-rhamnose [out] <=> H+ [in] + L-rhamnose [in]; (S)-lactaldehyde -> L-lactaldehyde degradation (anaerobic) -> L-lactaldehyde degradation (aerobic); α-L-rhamnopyranose -> rhamnose/lyxose:H+ symporter; (S)-propane-1,2-diol -> secretion into environment; glycerone phosphate -> glycolysis I (from glucose 6-phosphate)
Evidence: experimental

Summary:
Via reactions catalyzed by proteins encoded in linked operons comprising a regulon, the methylpentose, rhamnose, is taken into the cell and metabolized, enabling E. coli to grow on it as a total source of carbon and energy. An isomerase and subsequent kinase convert rhamnose to rhamnulose-1-phosphate, which is cleaved by a specific aldolase into glycerone phosphate (an intermediate of glycolysis, which thereby enters central metabolism), and (S)-lactaldehyde. L-fucose, the other methylpentose that E. coli can utilize, is metabolized by an analogous series of reactions (see L-fucose degradation I). 

Two pathways can be used for degradation of L-lactaldehyde. Aerobically, it is converted via lactate to pyruvate, also an intermediate of glycolysis. Anaerobically, lactaldehyde reductase is induced which converts lactaldehyde into propane-1,2-diol. E. coli excretes propane-1,2-diol into the medium. 

An overview of fucose and rhamnose degradation is shown in the superpathway of fucose and rhamnose degradation.

Review: Mayer, C. and W. Boos, Hexose/Pentose and Hexitol/Pentitol Metabolism. EcoSal Module 3.4.1

Steps:
1. α-L-rhamnopyranose => β-L-rhamnopyranose (EC 5.1.3.32; RXN0-5306)
   enzyme: L-rhamnose mutarotase, encoded by rhaM (b3901); evidence: experimental, PMID 15060078
2. β-L-rhamnopyranose <=> keto-L-rhamnulose (EC 5.3.1.14; RHAMNISOM-RXN)
   enzyme: L-rhamnose isomerase, encoded by rhaA (b3903); cofactors: Mn2+; inhibited by p-chloromercuribenzoate, EDTA, L-rhamnitol; Km β-L-rhamnopyranose 2000 µM; evidence: experimental, PMID 14243758, 2558952, 1650346, 5341476, 8564401. Note: The enzyme was first studied and purified from E. coli B [PMID 13416204, 14243758].
3. keto-L-rhamnulose => L-rhamnulofuranose (RXN-15356; spontaneous)
4. L-rhamnulofuranose + ATP => H+ + L-rhamnulose 1-phosphate + ADP (EC 2.7.1.5; RHAMNULOKIN-RXN)
   enzyme: rhamnulokinase, encoded by rhaB (b3904); cofactors: Mg2+; Km L-rhamnulofuranose 82 µM, ATP 110 µM; evidence: author statement, experimental, PMID 13416205, 14264882, 17568582, 5341476, 14243778. Note: Crude extracts were assayed from E. coli B [PMID 13416205]. The enzyme was partially purified from E. coli K40 [PMID 14264882] and B [PMID 14243778] and purified from an unidentified strain of E. coli.
5. L-rhamnulose 1-phosphate <=> (S)-lactaldehyde + glycerone phosphate (EC 4.1.2.19; RHAMNULPALDOL-RXN)
   enzyme: rhamnulose-1-phosphate aldolase, encoded by rhaD (b3902); cofactors: Zn2+, K+; inhibited by p-mercuribenzoate, Hg2+, 2,2'-dipyridyl, 8-hydroxyquinoline-5-sulfonic acid, o-phenanthroline (competitive), Li+ (competitive), EDTA, L-rhamnitol 1-phosphate (competitive); Km L-rhamnulose 1-phosphate 2000 µM, L-rhamnulose 1-phosphate 480 µM, keto-D-sorbose 1-phosphate 1800 µM, L-xylulose 1-phosphate 200 µM, (S)-lactaldehyde 6000 µM, glycerone phosphate 3000 µM, L-rhamnulose 1-phosphate 300 µM; kcat L-rhamnulose 1-phosphate 9.1 /s; evidence: experimental, PMID 14339000, 5341476, 4975916, 2558952, 7582972, 8774862, 12962479, 18085797. Note: The enzyme was first partially purified from E. coli B [PMID 14243785]. Other researchers used E. coli K40, a K12 derivative [PMID 14339000, 4975916].   At equilibrium, the reaction mixture contains approximately 75% L-rhamnulose-1-phosphate [PMID 4975916].

Genes (4): rhaM, rhaA, rhaB, rhaD
